ferredoxin---quinone oxidoreductase (H+-translocating)
EC 7.1.1.10
Class: Translocases > Catalysing the translocation of protons > Linked to oxidoreductase reactions
Systematic name: ferredoxin:quinone oxidoreductase (H+-translocating)
Also called: NDH-1L complex; NDH-1L' complex; NDH11 complex; NDH12 complex

[Reaction]
* 2 reduced ferredoxin [iron-sulfur] cluster + plastoquinone + 6 H+[side 1] = 2 oxidized ferredoxin [iron-sulfur] cluster + plastoquinol + 7 H+[side 2]

[Substrates]
* reduced ferredoxin [iron-sulfur] cluster; plastoquinone; H+[side 1]

[Products]
* oxidized ferredoxin [iron-sulfur] cluster; plastoquinol; H+[side 2]

[Comment]
* The enzyme, present in plants and cyanobacteria, couples electron transport from ferredoxin to plastoquinone and proton pumping from the cytoplasm to the thylakoid lumen. It participates in cyclic electron flow, retuning electrons generated by photosystem I to the plastoquinone pool, thus bypassing the generation of reducing power. It may also participate in respiration using electrons originating from NADPH via the action of EC 1.18.1.2, ferredoxin---NADP+ reductase (FNR) operating in the direction of ferredoxin reduction. It is a large complex, with some of its subunits resembling those from the bacterial/mitochondrial EC 7.1.1.2, NADH:ubiquinone reductase (H+-translocating). However, it lacks the NADH-oxidizing module and instead has a module that interacts with ferredoxin. Several forms of the enzyme exist, differing in their exact combination of subunits used. Some of the forms participate in carbon dioxide hydration rather than electron transfer.

[History]
* EC 7.1.1.10 created 2021

[References]
* Arteni AA et al. Structural characterization of NDH-1 complexes of Thermosynechococcus elongatus by single particle electron microscopy. Biochim Biophys Acta 1757:1469-75 (2006) PMID:16844076
* Battchikova N et al. Identification of novel Ssl0352 protein (NdhS), essential for efficient operation of cyclic electron transport around photosystem I, in NADPH:plastoquinone oxidoreductase (NDH-1) complexes of Synechocystis sp. PCC 6803. J Biol Chem 286:36992-7001 (2011) PMID:21880717
* Yamamoto H and Shikanai T. In planta mutagenesis of Src homology 3 domain-like fold of NdhS, a ferredoxin-binding subunit of the chloroplast NADH dehydrogenase-like complex in  Arabidopsis: a conserved Arg-193 plays a critical role in ferredoxin binding. J Biol Chem 288:36328-37 (2013) PMID:24225949
* Ma W and Ogawa T. Oxygenic photosynthesis-specific subunits of cyanobacterial NADPH dehydrogenases. IUBMB Life 67:3-8 (2015) PMID:25564967
* Peltier G et al. NDH-1 and NDH-2 Plastoquinone Reductases in Oxygenic Photosynthesis. Annu Rev Plant Biol 67:55-80 (2016) PMID:26735062
* Laughlin TG et al. Structure of the complex I-like molecule NDH of oxygenic photosynthesis. Nature 566:411-414 (2019) PMID:30742075
* Schuller JM et al. Structural adaptations of photosynthetic complex I enable ferredoxin-dependent electron transfer. Science 363:257-260 (2019) PMID:30573545
* Zhang C et al. Structural insights into NDH-1 mediated cyclic electron transfer. Nat Commun 11:888 (2020) PMID:32060291
